Reaction: 6,7-Benzocoumarin = 4-(3-Hydroxy-2-naphthyl)-2-oxobut-3-enoic acid
Not balanced or not checked.
Compounds:
- 6,7-Benzocoumarin (MNXM10355; chebi:80382), C13H8O2, charge 0, SMILES O=C1C=CC2=CC3=CC=CC=C3C=C2O1
- 4-(3-Hydroxy-2-naphthyl)-2-oxobut-3-enoic acid (MNXM5536; chebi:80381), C14H10O4, charge 0, SMILES O=C(O)C(=O)/C=C/C1=C(O)C=C2C=CC=CC2=C1

The same reaction in each source database:
- KEGG: 4-(3-Hydroxy-2-naphthyl)-2-oxobut-3-enoic acid <=> 6,7-Benzocoumarin
- ModelSEED: 4-(3-Hydroxy-2-naphthyl)-2-oxobut-3-enoic acid = 6,7-Benzocoumarin

Names: R07693

Source identifiers: KEGG R07693, ModelSEED rxn07507
MetaNetX MNXR111286
